L-arginine degradation via ADI pathway in Bacillus cereus (strain ATCC 14579 / DSM 31 / CCUG 7414 / JCM 2152 / NBRC 15305 / NCIMB 9373 / NCTC 2599 / NRRL B-3711)

Class: Amino-acid degradation

Member: Arginine regulator, gene argR1 (BC_0405), UniProt Q81II2
  Location: Cytoplasm
  Function: Regulates the transcription of the arc operon, involved in arginine catabolism.

Sub-pathway: carbamoyl phosphate from L-arginine
Step 1 of 2: Arginine deiminase, gene arcA (BC_0406), UniProt Q81II1, EC 3.5.3.6
  L-arginine + H2O = L-citrulline + NH4(+) [RHEA:19597]
  Location: Cytoplasm
  Evidence for the pathway: by sequence model
Step 2 of 2: Ornithine carbamoyltransferase, catabolic, gene arcB (BC_0407), UniProt Q81II0, EC 2.1.3.3
  carbamoyl phosphate + L-ornithine = L-citrulline + phosphate + H(+) [RHEA:19513]
  Location: Cytoplasm
